Automatic matches of the figure's words to Homo sapiens gene names (unchecked): DECR1, ACLY, ACACA, ACACB, MAPK1, TNF, INS, ALB, SRC
Automatic matches of the figure's words to Mus musculus gene names (unchecked): Decr1, Acly, Acaca, Acacb, Mapk1, Tnf, Alb, Src

Caption: Gene ontology enrichment of relate 16 key genes to the PPI network of NAFLD rat after fat diet feeding is presented. The pathway and related genes are shown. At least presence of three genes and 5% attribution for each term was considered. P-valve was less than 0.01
Paper: Protein interaction mapping interpretation of none alcoholic fatty liver disease model of rats after fat diet feeding . Hamed Abdollahi, et al. Gastroenterol Hepatol Bed Bench. 2017 Winter;10(Suppl1):S146-S153. PMC5838194, F3
Pathway figure: Gene ontology enrichment of relate 16 key genes to the PPI network of NAFLD rat after fat diet feeding is presented
